Reaction catalysed:
- (2R,3Z)-phycocyanobilin + 4 oxidized [2Fe-2S]-[ferredoxin] = biliverdin IXalpha + 4 reduced [2Fe-2S]-[ferredoxin] + 4 H(+)
Rhea reactions: (2R,3Z)-phycocyanobilin + 4 oxidized [2Fe-2S]-[ferredoxin] = biliverdin IXalpha + 4 reduced [2Fe-2S]-[ferredoxin] + 4 H(+) (RHEA:15309)

Swiss-Prot proteins (26 in 26 organisms):
- Crocosphaera subtropica (strain ATCC 51142 / BH68) (Cyanothece sp. (strain ATCC 51142)): pcyA (B1X018)
- Gloeobacter violaceus (strain ATCC 29082 / PCC 7421): pcyA (Q7NHE8)
- Gloeothece citriformis (strain PCC 7424) (Cyanothece sp. (strain PCC 7424)): pcyA (B7KJQ2)
- Microchaete diplosiphon (Fremyella diplosiphon): pcyA (Q0MSS1)
- Microcystis aeruginosa (strain NIES-843 / IAM M-2473): pcyA (B0JPG5)
- Nostoc punctiforme (strain ATCC 29133 / PCC 73102): pcyA (Q93TM9)
- Nostoc sp. (strain PCC 7120 / SAG 25.82 / UTEX 2576): pcyA (Q93TN0)
- Parasynechococcus marenigrum (strain WH8102): pcyA (Q7U7A1)
- Prochlorococcus marinus (strain AS9601): pcyA (A2BQN3)
- Prochlorococcus marinus (strain MIT 9215): pcyA (A8G4C5)
- Prochlorococcus marinus (strain MIT 9301): pcyA (A3PCF5)
- Prochlorococcus marinus (strain MIT 9303): pcyA (A2CA92)
- Prochlorococcus marinus (strain MIT 9312): pcyA (Q31BD0)
- Prochlorococcus marinus (strain MIT 9313): pcyA (Q7V7Y8)
- Prochlorococcus marinus (strain MIT 9515): pcyA (A2BW83)
- Prochlorococcus marinus (strain SARG / CCMP1375 / SS120): pcyA (Q7VCC2)
- Prochlorococcus marinus subsp. pastoris (strain CCMP1986 / NIES-2087 / MED4): pcyA (Q93TL5)
- Rippkaea orientalis (strain PCC 8801 / RF-1) (Cyanothece sp. (strain PCC 8801)): pcyA (B7JWS2)
- Synechococcus elongatus (strain ATCC 33912 / PCC 7942 / FACHB-805) (Anacystis nidulans R2): pcyA (Q8KPS9)
- Synechococcus sp. (strain ATCC 27144 / PCC 6301 / SAUG 1402/1) (Anacystis nidulans): pcyA (Q5N5A3)
- Synechococcus sp. (strain CC9605): pcyA (Q3AKB1)
- Synechococcus sp. (strain CC9902): pcyA (Q3AXI3)
- Synechocystis sp. (strain ATCC 27184 / PCC 6803 / Kazusa): pcyA (Q55891)
- Thermosynechococcus vestitus (strain NIES-2133 / IAM M-273 / BP-1): pcyA (P59288)
- Trichodesmium erythraeum (strain IMS101): pcyA (Q10X61)
- Trichormus variabilis (strain ATCC 29413 / PCC 7937) (Anabaena variabilis): pcyA (Q3M745)

This is EC 1.3.7.5, phycocyanobilin:ferredoxin oxidoreductase.
Class: Oxidoreductases (EC 1.-.-.-) > Acting on the CH-CH group of donors (EC 1.3.-.-) > With an iron-sulfur protein as acceptor (EC 1.3.7.-)
Comments:
- Catalyzes the four-electron reduction of biliverdin IXalpha (2-electron reduction at both the A and D rings).
- Reaction proceeds via an isolatable 2-electron intermediate, 18(1),18(2)-dihydrobiliverdin.
- Flavodoxins can be used instead of ferredoxin.
- The direct conversion of biliverdin IXalpha (BV) to (3Z)-phycocyanobilin (PCB) in the cyanobacteria Synechocystis sp. PCC 6803, Anabaena sp. PCC7120 and Nostoc punctiforme is in contrast to the proposed pathways of PCB biosynthesis in the red alga Cyanidium caldarium, which involves (3Z)-phycoerythrobilin (PEB) as an intermediate and in the green alga Mesotaenium caldariorum, in which PCB is an isolable intermediate.
